MNXR112102: 2-amino-3,7-dideoxy-D-threo-hept-6-ulosonate:NAD+ oxidoreductase (deaminating)

Reaction: NADH + H(+) + NH4(+) + 3-dehydroquinate = 2-amino-2,3,7-trideoxy-D-lyxo-hept-6-ulosonate + NAD(+) + H2O
Mass and charge balanced.
Compounds:
- NADH (MNXM10; chebi:57945), C21H27N7O14P2, charge -2, SMILES NC(=O)C1=CN([C@@H]2O[C@H](COP(=O)([O-])OP(=O)([O-])OC[C@H]3O[C@@H](N4C=NC5=C4N=CN=C5N)[C@H](O)[C@@H]3O)[C@@H](O)[C@H]2O)C=CC1
- H(+) (MNXM1; mnx:PROTON), H, charge 1, SMILES [H+]
- NH4(+) (MNXM729302; chebi:28938), H4N, charge 1, SMILES [H][N+]([H])([H])[H]
- 3-dehydroquinate (MNXM736874; chebi:32364), C7H9O6, charge -1, SMILES O=C1C[C@@](O)(C(=O)[O-])C[C@@H](O)[C@@H]1O
- 2-amino-2,3,7-trideoxy-D-lyxo-hept-6-ulosonate (MNXM2775; chebi:58859), C7H13NO5, charge 0, SMILES CC(=O)[C@@H](O)[C@H](O)C[C@H]([NH3+])C(=O)[O-]
- NAD(+) (MNXM8; chebi:57540), C21H26N7O14P2, charge -1, SMILES NC(=O)C1=CC=C[N+]([C@@H]2O[C@H](COP(=O)([O-])OP(=O)([O-])OC[C@H]3O[C@@H](N4C=NC5=C4N=CN=C5N)[C@H](O)[C@@H]3O)[C@@H](O)[C@H]2O)=C1
- H2O (WATER; mnx:WATER), H2O, charge 0, SMILES [H]O[H]
EC numbers: 1.4.1.-; 1.4.1.24 (3-dehydroquinate synthase II)

The same reaction in each source database:
- KEGG R08569 (2-amino-3,7-dideoxy-D-threo-hept-6-ulosonate:NAD+ oxidoreductase (deaminating)): 2-Amino-3,7-dideoxy-D-threo-hept-6-ulosonic acid + H2O + NAD+ <=> 3-Dehydroquinate + Ammonia + NADH + H+
- MetaCyc RXN-10032: 2-amino-3,7-dideoxy-D-threo-hept-6-ulosonate + H2O + NAD+ => 3-dehydroquinate + ammonium + NADH + H+
- Rhea 25956: 2-amino-2,3,7-trideoxy-D-lyxo-hept-6-ulosonate + NAD(+) + H2O = 3-dehydroquinate + NH4(+) + NADH + H(+)
- ModelSEED rxn15749 (R08569; 2-amino-3,7-dideoxy-D-threo-hept-6-ulosonate dehydrogenase (cyclyzing); 2-amino-3,7-dideoxy-D-threo-hept-6-ulosonate:NAD+ oxidoreductase (deaminating); DHQ synthase II): H2O + NAD + 2-Amino-3,7-dideoxy-D-threo-hept-6-ulosonic acid = NADH + NH3 + H+ + 5-Dehydroquinate
- ModelSEED rxn20818 (2-amino-3,7-dideoxy-D-threo-hept-6-ulosonate dehydrogenase (cyclyzing); 2-amino-3,7-dideoxy-D-threo-hept-6-ulosonate:NAD+ oxidoreductase (deaminating); DHQ synthase II; RXN-10032.c): H2O + NAD + 2-Amino-3,7-dideoxy-D-threo-hept-6-ulosonic acid = NADH + NH3 + H+ + 5-Dehydroquinate
